eicosan-1-ol + (9Z)-octadecenoyl-CoA = 1-O-eicosanyl (9Z)-octadecenoate + CoA
Rhea reaction RHEA:38243

Left side:
- eicosan-1-ol [icosan-1-ol]: CHEBI:75627; formula C20H42O, charge 0; SMILES CCCCCCCCCCCCCCCCCCCCO
- (9Z)-octadecenoyl-CoA [oleoyl-CoA(4−)]: CHEBI:57387; formula C39H64N7O17P3S, charge -4; SMILES CCCCCCCC/C=C\CCCCCCCC(=O)SCCNC(=O)CCNC(=O)[C@H](O)C(C)(C)COP(=O)([O-])OP(=O)([O-])OC[C@H]1O[C@@H](n2cnc3c(N)ncnc32)[C@H](O)[C@@H]1OP(=O)([O-])[O-]
Right side:
- 1-O-eicosanyl (9Z)-octadecenoate [arachidyl oleate]: CHEBI:75628; formula C38H74O2, charge 0; SMILES CCCCCCCC/C=C\CCCCCCCC(=O)OCCCCCCCCCCCCCCCCCCCC
- CoA [coenzyme A(4−)]: CHEBI:57287; formula C21H32N7O16P3S, charge -4; SMILES CC(C)(COP(=O)([O-])OP(=O)([O-])OC[C@H]1O[C@@H](n2cnc3c(N)ncnc32)[C@H](O)[C@@H]1OP(=O)([O-])[O-])[C@@H](O)C(=O)NCCC(=O)NCCS
Reaction SMILES (left to right): CCCCCCCCCCCCCCCCCCCCO.CCCCCCCC/C=C\CCCCCCCC(=O)SCCNC(=O)CCNC(=O)[C@H](O)C(C)(C)COP(=O)([O-])OP(=O)([O-])OC[C@H]1O[C@@H](N2C=NC3=C2N=CN=C3N)[C@H](O)[C@@H]1OP(=O)([O-])[O-]>>CCCCCCCC/C=C\CCCCCCCC(=O)OCCCCCCCCCCCCCCCCCCCC.CC(C)(COP(=O)([O-])OP(=O)([O-])OC[C@H]1O[C@@H](N2C=NC3=C2N=CN=C3N)[C@H](O)[C@@H]1OP(=O)([O-])[O-])[C@@H](O)C(=O)NCCC(=O)NCCS
Status: approved, chemically balanced.
Gene Ontology function: GO:0047196 long-chain-alcohol O-fatty-acyltransferase activity
Specific form of: a long chain fatty alcohol + a fatty acyl-CoA = a long-chain alcohol wax ester + CoA (RHEA:38443)

Enzymes curated in Swiss-Prot (2 proteins, 2 organisms):
- Homo sapiens (Human): AWAT1, Acyl-CoA wax alcohol acyltransferase 1 (Q58HT5; physiological direction left-to-right; experimental; PMID:15671038)
- Mus musculus (Mouse): Awat1, Acyl-CoA wax alcohol acyltransferase 1 (A2ADU9; physiological direction left-to-right; by similarity)

Literature: PMID:35238077, PMID:15671038
